Text mining of the figure suggests these Homo sapiens genes: ERBB4, BDNF, NRG1, PSD

Caption: At the presence of PCP, NMDAR is blocked, which leads to an observed reduction of NRG1 expression. This reduction in NRG1 expression could be a positive feed-back effect from NMDAR to presynaptic NRG1 (an unknown mechanism), or could be a reduction in NRG1 production from the nucleus of the post-synaptic pyramidal neurons (further studies are required to confirm this). The reduction of NRG1 then leads to reduction of NRG1-ErbB4 signalling, leading to a further reduction of NMDAR function, possibly via the Fyn pathway. The hypofunction of NMDAR and reduced NRG1 could then leads to reduced BDNF expression, and down-regulation of the downstream Akt-GSK phosphorylations. This finally leads to a reduction in synaptic protein productions , including synaptophysin and PSD95, also contributing to the reduction of neurite outgrowth as observed in the present study. Fyn: Proto-oncogene tyrosine-protein kinase; NR2: NMDA receptor subunit 2; SYN: synaptophysin.
Paper: Olanzapine Prevents the PCP-induced Reduction in the Neurite Outgrowth of Prefrontal Cortical Neurons via NRG1. Qingsheng Zhang, et al. Sci Rep. 2016;6:19581. PMC4726088, Figure 9
Pathway figure: Olanzapine Prevents the PCP-induced Reduction in the Neurite Outgrowth of Prefrontal Cortical Neurons via NRG1
